EC 3.6.5.4: signal-recognition-particle GTPase

Class: Hydrolases (EC 3.-.-.-) > Acting on acid anhydrides (EC 3.6.-.-) > Acting on GTP; involved in cellular and subcellular movement (EC 3.6.5.-)
Reaction catalysed:
- GTP + H2O = GDP + phosphate + H(+)
Rhea reactions: GTP + H2O = GDP + phosphate + H(+) (RHEA:19669)
Comments:
- Activity is associated with the signal-recognition particle (a protein- and RNA-containing structure involved in endoplasmic-reticulum-associated protein synthesis).
- Formerly EC 3.6.1.49.
Cofactors recorded on its proteins: Mg(2+) (1)

Swiss-Prot proteins (145 in 111 organisms):
- Acidianus ambivalens (Desulfurolobus ambivalens): srp54 (P70722)
- Aeropyrum pernix (strain ATCC 700893 / DSM 11879 / JCM 9820 / NBRC 100138 / K1): srp54 (Q9YB62)
- Agrobacterium fabrum (strain C58 / ATCC 33970) (Agrobacterium tumefaciens (strain C58)): ftsY (A9CHH2)
- Aquifex aeolicus (strain VF5): ftsY (O67066), ffh (O67615)
- Arabidopsis thaliana (Mouse-ear cress): SRP-54A (P37106), SRP-54B (P49966), SRP-54C (P49967), FFC (P37107)
- Archaeoglobus fulgidus (strain ATCC 49558 / DSM 4304 / JCM 9628 / NBRC 100126 / VC-16): srp54 (O29633)
- Aspergillus niger: srpA (Q00179)
- Bacillus subtilis (strain 168): ftsY (P51835), ffh (P37105)
- Bifidobacterium longum (strain NCC 2705): ftsY (Q8G736)
- Bos taurus (Bovine): SRP54 (Q2T9U1)
- Buchnera aphidicola subsp. Acyrthosiphon pisum (strain APS) (Acyrthosiphon pisum symbiotic bacterium): ftsY (P57137), ffh (P57473)
- Buchnera aphidicola subsp. Baizongia pistaciae (strain Bp): ftsY (Q89B28), ffh (Q89AE4)
- Buchnera aphidicola subsp. Schizaphis graminum (strain Sg): ftsY (Q8KA77), ffh (Q8K9F7)
- Candida albicans (Yeast): SRP54 (O42816)
- Canis lupus familiaris (Dog) (Canis familiaris): SRP54 (P61010)
- Chlamydia pneumoniae (Chlamydophila pneumoniae): ftsY (Q9Z6T7)
- Danio rerio (Zebrafish) (Brachydanio rerio): srp54 (Q7ZVN5)
- Deinococcus radiodurans (strain ATCC 13939 / DSM 20539 / JCM 16871 / CCUG 27074 / LMG 4051 / NBRC 15346 / NCIMB 9279 / VKM B-1422 / R1): ftsY (Q9RS67)
- Dictyostelium discoideum (Social amoeba): srp54 (Q75K18)
- Entamoeba histolytica (strain ATCC 30459 / HM-1:IMSS / ABRM): SRP54 (O15821)
- Escherichia coli (strain K12): ftsY (P10121), ffh (P0AGD7)
- Escherichia coli O157:H7: ffh (P0AGD9)
- Escherichia coli O6:H1 (strain CFT073 / ATCC 700928 / UPEC): ffh (P0AGD8)
- Geodia cydonium (Sponge): SRP54 (Q8MZJ6)
- Haemophilus influenzae (strain ATCC 51907 / DSM 11121 / KW20 / Rd): ftsY (P44870), ffh (P44518)
- Haloarcula marismortui (strain ATCC 43049 / DSM 3752 / JCM 8966 / VKM B-1809) (Halobacterium marismortui): srp54 (Q5UY20)
- Halobacterium salinarum (strain ATCC 29341 / DSM 671 / R1): srp54 (B0R7X3)
- Halobacterium salinarum (strain ATCC 700922 / JCM 11081 / NRC-1) (Halobacterium halobium): srp54 (Q9HMN5)
- Haloferax volcanii (strain ATCC 29605 / DSM 3757 / JCM 8879 / NBRC 14742 / NCIMB 2012 / VKM B-1768 / DS2) (Halobacterium volcanii): ftsY (D4GYW6), srp54 (Q977V2)
- Haloquadratum walsbyi (strain DSM 16790 / HBSQ001): srp54 (Q18EV2)
- Halorubrum lacusprofundi (strain ATCC 49239 / DSM 5036 / JCM 8891 / ACAM 34): srp54 (B9LT33)
- Helicobacter mustelae (strain ATCC 43772 / CCUG 25715 / CIP 103759 / LMG 18044 / NCTC 12198 / R85-136P) (Campylobacter mustelae): ftsY (D3UJA7)
- Helicobacter pylori (strain ATCC 700392 / 26695) (Campylobacter pylori): ftsY (O25458), ffh (P56005)
- Helicobacter pylori (strain J99 / ATCC 700824) (Campylobacter pylori J99): ftsY (Q9ZL80), ffh (Q9ZK62)
- Homo sapiens (Human): SRP54 (P61011)
- Hordeum vulgare (Barley): SRP54-1 (P49968), SRP54-2 (P49969), SRP54-3 (P49970)
- Hyperthermus butylicus (strain DSM 5456 / JCM 9403 / PLM1-5): srp54 (A2BNB5)
- Macaca fascicularis (Crab-eating macaque) (Cynomolgus monkey): SRP54 (Q4R965)
- Metallosphaera sedula (strain ATCC 51363 / DSM 5348 / JCM 9185 / NBRC 15509 / TH2): srp54 (A4YHL0)
- Metamycoplasma hominis (strain ATCC 23114 / DSM 25592 / NBRC 14850 / NCTC 10111 / PG21) (Mycoplasma hominis): ftsY (O32861)
- Methanobrevibacter smithii (strain ATCC 35061 / DSM 861 / OCM 144 / PS): srp54 (A5UMY7)
- Methanocaldococcus jannaschii (strain ATCC 43067 / DSM 2661 / JAL-1 / JCM 10045 / NBRC 100440) (Methanococcus jannaschii): ftsY (Q57739), srp54 (Q57565)
- Methanocella arvoryzae (strain DSM 22066 / NBRC 105507 / MRE50): srp54 (Q0W2G1)
- Methanococcoides burtonii (strain DSM 6242 / NBRC 107633 / OCM 468 / ACE-M): srp54 (Q12ZG8)
- Methanococcus aeolicus (strain ATCC BAA-1280 / DSM 17508 / OCM 812 / Nankai-3): srp54 (A6UWG4)
- Methanococcus maripaludis (strain C5 / ATCC BAA-1333): srp54 (A4FVX4)
- Methanococcus maripaludis (strain C6 / ATCC BAA-1332): srp54 (A9A9B0)
- Methanococcus maripaludis (strain C7 / ATCC BAA-1331): srp54 (A6VHE0)
- Methanococcus maripaludis (strain DSM 14266 / JCM 13030 / NBRC 101832 / S2 / LL): srp54 (Q6LX03)
- Methanococcus vannielii (strain ATCC 35089 / DSM 1224 / JCM 13029 / OCM 148 / SB): srp54 (A6UQJ8)
- Methanocorpusculum labreanum (strain ATCC 43576 / DSM 4855 / Z): srp54 (A2STI3)
- Methanopyrus kandleri (strain AV19 / DSM 6324 / JCM 9639 / NBRC 100938): srp54 (Q8TUY9)
- Methanosarcina acetivorans (strain ATCC 35395 / DSM 2834 / JCM 12185 / C2A): ftsY (Q8TIN7), srp54 (Q8THD0)
- Methanosarcina barkeri (strain Fusaro / DSM 804): srp54 (Q46E01)
- Methanosarcina mazei (strain ATCC BAA-159 / DSM 3647 / Goe1 / Go1 / JCM 11833 / OCM 88) (Methanosarcina frisia): srp54 (Q8PXF3)
- Methanosphaera stadtmanae (strain ATCC 43021 / DSM 3091 / JCM 11832 / MCB-3): srp54 (Q2NE47)
- Methanothermobacter thermautotrophicus (strain ATCC 29096 / DSM 1053 / JCM 10044 / NBRC 100330 / Delta H) (Methanobacterium thermoautotrophicum): srp54 (O27376)
- Methanothrix thermoacetophila (strain DSM 6194 / JCM 14653 / NBRC 101360 / PT) (Methanosaeta thermophila): srp54 (A0B638)
- Mus musculus (Mouse): Srp54 (P14576)
- Mycobacterium bovis (strain ATCC BAA-935 / AF2122/97): ftsY (P66843), ffh (P66845)
- Mycobacterium leprae (strain TN): ftsY (O33010), ffh (O33013)
- Mycobacterium tuberculosis (strain ATCC 25618 / H37Rv): ftsY (P9WGD9), ffh (P9WGD7)
- Mycobacterium tuberculosis (strain CDC 1551 / Oshkosh): ftsY (P9WGD8), ffh (P9WGD6)
- Mycoplasma mycoides: ffh (Q01442)
- Mycoplasma mycoides subsp. mycoides SC (strain CCUG 32753 / NCTC 10114 / PG1): ftsY (Q6MTB9)
- Mycoplasmoides genitalium (strain ATCC 33530 / DSM 19775 / NCTC 10195 / G37) (Mycoplasma genitalium): ftsY (P47539), ffh (P47294)
- Mycoplasmoides pneumoniae (strain ATCC 29342 / M129 / Subtype 1) (Mycoplasma pneumoniae): ftsY (P75362), ffh (P75054)
- Natronomonas pharaonis (strain ATCC 35678 / DSM 2160 / CIP 103997 / JCM 8858 / NBRC 14720 / NCIMB 2260 / Gabara) (Halobacterium pharaonis): srp54 (Q3IUP1)
- Neisseria gonorrhoeae: ftsY (P14929)
- Neisseria meningitidis serogroup A / serotype 4A (strain DSM 15465 / Z2491): ftsY (P57010)
- Neisseria meningitidis serogroup B (strain ATCC BAA-335 / MC58): ftsY (P57011)
- Neisseria meningitidis serogroup C: ftsY (O30391)
- Nitratidesulfovibrio vulgaris (strain ATCC 29579 / DSM 644 / CCUG 34227 / NCIMB 8303 / VKM B-1760 / Hildenborough) (Desulfovibrio vulgaris): ftsY (Q726P7)
- Pongo abelii (Sumatran orangutan) (Pongo pygmaeus abelii): SRP54 (Q5R4R6)
- Pyrobaculum aerophilum (strain ATCC 51768 / DSM 7523 / JCM 9630 / CIP 104966 / NBRC 100827 / IM2): srp54 (Q8ZT95)
- Pyrobaculum arsenaticum (strain DSM 13514 / JCM 11321 / PZ6): srp54 (A4WLQ3)
- Pyrobaculum calidifontis (strain DSM 21063 / JCM 11548 / VA1): srp54 (A3MWX6)
- Pyrobaculum islandicum (strain DSM 4184 / JCM 9189 / GEO3): srp54 (A1RS43)
- Pyrobaculum neutrophilum (strain DSM 2338 / JCM 9278 / NBRC 100436 / V24Sta) (Thermoproteus neutrophilus): srp54 (B1Y9L4)
- Pyrococcus abyssi (strain GE5 / Orsay): srp54 (Q9V1E8)
- Pyrococcus furiosus (strain ATCC 43587 / DSM 3638 / JCM 8422 / Vc1): srp54 (Q8U070)
- Pyrococcus horikoshii (strain ATCC 700860 / DSM 12428 / JCM 9974 / NBRC 100139 / OT-3): srp54 (O59307)
- Rattus norvegicus (Rat): Srp54 (Q6AYB5)
- Rickettsia bellii (strain RML369-C): ftsY (Q1RKK5), ffh (Q1RHD6)
- Rickettsia conorii (strain ATCC VR-613 / Malish 7): ftsY (Q92GB8), ffh (Q92J55)
- Rickettsia felis (strain ATCC VR-1525 / URRWXCal2) (Rickettsia azadi): ftsY (Q4UK46), ffh (Q4UKH4)
- Rickettsia prowazekii (strain Madrid E): ftsY (O05948), ffh (Q9ZDZ0)
- Rickettsia typhi (strain ATCC VR-144 / Wilmington): ftsY (Q68VX4), ffh (Q68XJ4)
- Saccharolobus islandicus (strain L.S.2.15 / Lassen #1) (Sulfolobus islandicus): srp54 (C3MPN4)
- Saccharolobus islandicus (strain M.14.25 / Kamchatka #1) (Sulfolobus islandicus): srp54 (C3MYM8)
- Saccharolobus islandicus (strain M.16.27) (Sulfolobus islandicus): srp54 (C3N5B0)
- Saccharolobus islandicus (strain M.16.4 / Kamchatka #3) (Sulfolobus islandicus): srp54 (C4KGX6)
- Saccharolobus islandicus (strain Y.G.57.14 / Yellowstone #1) (Sulfolobus islandicus): srp54 (C3NDW4)
- Saccharolobus islandicus (strain Y.N.15.51 / Yellowstone #2) (Sulfolobus islandicus): srp54 (C3NHT9)
- Saccharolobus solfataricus (strain ATCC 35092 / DSM 1617 / JCM 11322 / P2) (Sulfolobus solfataricus): srp54 (Q97ZE7)
- Saccharomyces cerevisiae (strain ATCC 204508 / S288c) (Baker's yeast): SRP54 (P20424)
- Schizosaccharomyces pombe (strain 972 / ATCC 24843) (Fission yeast): srp54 (P21565)
- Solanum lycopersicum (Tomato) (Lycopersicon esculentum): P49971, P49972
- Staphylothermus marinus (strain ATCC 43588 / DSM 3639 / JCM 9404 / F1): srp54 (A3DML3)
- Streptococcus mutans serotype c (strain ATCC 700610 / UA159): ftsY (Q8CWX8), ffh (Q54431)
- Sulfolobus acidocaldarius (strain ATCC 33909 / DSM 639 / JCM 8929 / NBRC 15157 / NCIMB 11770): ftsY (P27414), srp54 (O07853)
- Sulfurisphaera tokodaii (strain DSM 16993 / JCM 10545 / NBRC 100140 / 7) (Sulfolobus tokodaii): srp54 (Q971S9)
- Synechococcus elongatus (strain ATCC 33912 / PCC 7942 / FACHB-805) (Anacystis nidulans R2): ffh (Q55311)
- Synechocystis sp. (strain ATCC 27184 / PCC 6803 / Kazusa): ftsY (P73930), ffh (P74214)
- Thermococcus gammatolerans (strain DSM 15229 / JCM 11827 / EJ3): srp54 (C5A233)
- Thermococcus kodakarensis (strain ATCC BAA-918 / JCM 12380 / KOD1) (Pyrococcus kodakaraensis (strain KOD1)): srp54 (Q5JJC8)
- Thermococcus onnurineus (strain NA1): srp54 (B6YSS1)
- Thermoplasma acidophilum (strain ATCC 25905 / DSM 1728 / JCM 9062 / NBRC 15155 / AMRC-C165): ftsY (Q9HJ93), srp54 (Q9HKT0)
- Thermoplasma volcanium (strain ATCC 51530 / DSM 4299 / JCM 9571 / NBRC 15438 / GSS1): srp54 (Q979Y8)
- Thermus aquaticus: ftsY (P83749), ffh (O07347)
- Yarrowia lipolytica (strain CLIB 122 / E 150) (Yeast) (Candida lipolytica): SRP54 (Q99150)
